Organism: Saccharophagus degradans (strain 2-40 / ATCC 43961 / DSM 17024)

Sub-pathway: dUMP from dCTP (dUTP route)
Step 1 of 2: dCTP deaminase, gene dcd (Sde_2396), UniProt Q21I23, EC 3.5.4.13
  dCTP + H2O + H(+) = dUTP + NH4(+) [RHEA:22680]
  Evidence for the pathway: by sequence model

Pathway: dUMP biosynthesis (pyrimidine metabolism) in Saccharophagus degradans (strain 2-40 / ATCC 43961 / DSM 17024).
